RHEA:85143: an N(4)-{beta-D-Gal-(1->4)-beta-D-GlcNAc-(1->2)-alpha-D-Man-(1->3)-[beta-D-GlcNAc-(1->4)]-[beta-D-GlcNAc-(1->2)-alpha-D-Man-(1->6)]-beta-D-Man-(1->4)-beta-D-GlcNAc-(1->4)-beta-D-GlcNAc}-L-asparaginyl-[protein] + CMP-N-acetyl-beta-neuraminate = an N(4)-{alpha-Neu5Ac-(2->6)-beta-D-Gal-(1->4)-beta-D-GlcNAc-(1->2)-alpha-D-Man-(1->3)-[beta-D-GlcNAc-(1->4)]-[beta-D-GlcNAc-(1->2)-alpha-D-Man-(1->6)]-beta-D-Man-(1->4)-beta-D-GlcNAc-(1->4)-beta-D-GlcNAc}-L-asparaginyl-[protein] + CMP + H(+)

Left side:
- an N(4)-{beta-D-Gal-(1->4)-beta-D-GlcNAc-(1->2)-alpha-D-Man-(1->3)-[beta-D-GlcNAc-(1->4)]-[beta-D-GlcNAc-(1->2)-alpha-D-Man-(1->6)]-beta-D-Man-(1->4)-beta-D-GlcNAc-(1->4)-beta-D-GlcNAc}-L-asparaginyl-[protein]: GENERIC:20503; reactive part an N(4)-{beta-D-Gal-(1->4)-beta-D-GlcNAc-(1->2)-alpha-D-Man-(1->3)-[beta-D-GlcNAc-(1->4)]-[beta-D-GlcNAc-(1->2)-alpha-D-Man-(1->6)]-beta-D-Man-(1->4)-beta-D-GlcNAc-(1->4)-beta-D-GlcNAc}-L-Asn residue (CHEBI:234193)
- CMP-N-acetyl-beta-neuraminate [CMP-N-acetyl-β-neuraminate(2−)]: CHEBI:57812; formula C20H29N4O16P, charge -2; SMILES CC(=O)N[C@H]1[C@H]([C@H](O)[C@H](O)CO)O[C@](OP(=O)([O-])OC[C@H]2O[C@@H](n3ccc(N)nc3=O)[C@H](O)[C@@H]2O)(C(=O)[O-])C[C@@H]1O
Right side:
- an N(4)-{alpha-Neu5Ac-(2->6)-beta-D-Gal-(1->4)-beta-D-GlcNAc-(1->2)-alpha-D-Man-(1->3)-[beta-D-GlcNAc-(1->4)]-[beta-D-GlcNAc-(1->2)-alpha-D-Man-(1->6)]-beta-D-Man-(1->4)-beta-D-GlcNAc-(1->4)-beta-D-GlcNAc}-L-asparaginyl-[protein]: GENERIC:20517; reactive part an N(4)-{alpha-Neu5Ac-(2->6)-beta-D-Gal-(1->4)-beta-D-GlcNAc-(1->2)-alpha-D-Man-(1->3)-[beta-D-GlcNAc-(1->4)]-[beta-D-GlcNAc-(1->2)-alpha-D-Man-(1->6)]-beta-D-Man-(1->4)-beta-D-GlcNAc-(1->4)-beta-D-GlcNAc}-L-Asn residue (CHEBI:234205)
- CMP [cytidine 5'-monophosphate(2−)]: CHEBI:60377; formula C9H12N3O8P, charge -2; SMILES Nc1ccn([C@@H]2O[C@H](COP(=O)([O-])[O-])[C@@H](O)[C@H]2O)c(=O)n1
- H(+) [hydron]: CHEBI:15378; formula H, charge 1; SMILES [H+]
Reaction SMILES (left to right): *N[C@@H](CC(=O)N[C@@H]1O[C@H](CO)[C@@H](O[C@@H]2O[C@H](CO)[C@@H](O[C@@H]3O[C@H](CO[C@H]4O[C@H](CO)[C@@H](O)[C@H](O)[C@@H]4O[C@@H]4O[C@H](CO)[C@@H](O)[C@H](O)[C@H]4NC(C)=O)[C@@H](O[C@@H]4O[C@H](CO)[C@@H](O)[C@H](O)[C@H]4NC(C)=O)[C@H](O[C@H]4O[C@H](CO)[C@@H](O)[C@H](O)[C@@H]4O[C@@H]4O[C@H](CO)[C@@H](O[C@@H]5O[C@H](CO)[C@H](O)[C@H](O)[C@H]5O)[C@H](O)[C@H]4NC(C)=O)[C@@H]3O)[C@H](O)[C@H]2NC(C)=O)[C@H](O)[C@H]1NC(C)=O)C(*)=O.[H][C@@]1([C@H](O)[C@H](O)CO)O[C@](OP(=O)([O-])OC[C@H]2O[C@@H](N3C=CC(N)=NC3=O)[C@H](O)[C@@H]2O)(C(=O)[O-])C[C@H](O)[C@H]1NC(C)=O>>*N[C@@H](CC(=O)N[C@@H]1O[C@H](CO)[C@@H](O[C@@H]2O[C@H](CO)[C@@H](O[C@@H]3O[C@H](CO[C@H]4O[C@H](CO)[C@@H](O)[C@H](O)[C@@H]4O[C@@H]4O[C@H](CO)[C@@H](O)[C@H](O)[C@H]4NC(C)=O)[C@@H](O[C@@H]4O[C@H](CO)[C@@H](O)[C@H](O)[C@H]4NC(C)=O)[C@H](O[C@H]4O[C@H](CO)[C@@H](O)[C@H](O)[C@@H]4O[C@@H]4O[C@H](CO)[C@@H](O[C@@H]5O[C@H](CO[C@]6(C(=O)[O-])C[C@H](O)[C@@H](NC(C)=O)[C@]([H])([C@H](O)[C@H](O)CO)O6)[C@H](O)[C@H](O)[C@H]5O)[C@H](O)[C@H]4NC(C)=O)[C@@H]3O)[C@H](O)[C@H]2NC(C)=O)[C@H](O)[C@H]1NC(C)=O)C(*)=O.NC1=NC(=O)N([C@@H]2O[C@H](COP(=O)([O-])[O-])[C@@H](O)[C@H]2O)C=C1.[H+]
Status: approved, chemically balanced.

Enzymes curated in Swiss-Prot (1 proteins, 1 organisms):
- Photobacterium damselae: bst, Beta-galactoside alpha2,6-sialyltransferase (O66375; experimental; PMID:35872821)

Literature: PMID:35872821
